MNXR119097: coenzyme F420 oxidoreductase (ferredoxin)

Reaction: 2 a reduced ferredoxin [iron-sulfur] cluster + an oxidized factor 420 = 2 an oxidized ferredoxin [iron-sulfur] cluster + a reduced factor 420
Not balanced or not checked.
Compounds:
- a reduced ferredoxin [iron-sulfur] cluster (MNXM169; metacycM:Reduced-ferredoxins), Fe2S2*8, charge 1, SMILES [*][*][Fe+2]1([*][*])[S-2][Fe+3]([*][*])([*][*])[S-2]1
- an oxidized factor 420 (MNXM737667; metacycM:Oxidized-Factor-F420), C19H20N3O11P*, charge -1, SMILES [*]C(=O)[C@H](C)OP(=O)([O-])OC[C@@H](O)[C@@H](O)[C@@H](O)CN1C2=CC(O)=CC=C2C=C2C(=O)NC(=O)N=C21
- an oxidized ferredoxin [iron-sulfur] cluster (MNXM178; metacycM:Oxidized-ferredoxins), Fe2S2*8, charge 2, SMILES [*][*][Fe+3]1([*][*])[S-2][Fe+3]([*][*])([*][*])[S-2]1
- a reduced factor 420 (MNXM5291; metacycM:Reduced-Factor-F420), C19H22N3O11P*, charge -1, SMILES [*]C(=O)[C@H](C)OP(=O)([O-])OC[C@@H](O)[C@@H](O)[C@@H](O)CN1C2=CC(O)=CC=C2CC2=C1NC(=O)NC2=O
EC numbers: 1.5.7.2 (coenzyme F420 oxidoreductase (ferredoxin))

The same reaction in each source database:
- MetaCyc RXN-15038: a reduced factor 420 + 2 an oxidized ferredoxin [iron-sulfur] cluster = an oxidized factor 420 + 2 a reduced ferredoxin [iron-sulfur] cluster + 2 H+
